Organism: Staphylococcus haemolyticus JCSC1435
EC: 6.3.5.5
Domains: CPSase_sm_chain (PF00988), GATase (PF00117)

Associated metabolites:
Carbamoyl

Pathways:
Alanine, aspartate and glutamate metabolism (map00250); Biosynthesis of cofactors (map01240); L-arginine biosynthesis; Pyrimidine metabolism (map00240); UMP biosynthesis via de novo pathway

Gene Ontology:
Biological process: glutamine metabolic process; arginine biosynthetic process; 'de novo' pyrimidine nucleobase biosynthetic process; 'de novo' UMP biosynthetic process
Molecular function: ATP binding; carbamoyl-phosphate synthase (glutamine-hydrolyzing) activity

References:
PMID 16237012

Protein: Carbamoyl-phosphate synthase small chain (gene CARA, UniProt Q4L5Q4, HMDBP12512); also called Carbamoyl-phosphate synthetase glutamine chain